Causal activity model. Organism: Danio rerio.

1. activity of gpr27 [mutant visible phenotype: PMID 31914600]
   part of: glucose homeostasis [PMID 31914600]

Gene products: gpr27

Model: enabled by gpr27 Drer